Reactions of the crenarchaeal and thaumarchaeal variants of the HP/HB cycle (modified from ref
Ammonia-oxidizing archaea use the most energy-efficient aerobic pathway for CO2 fixation. Martin Könneke, et al. Proc Natl Acad Sci U S A. 2014 Jun 3;111(22):8239-8244. PMC4050595, F1

Reactions of the crenarchaeal and thaumarchaeal variants of the HP/HB cycle (modified from ref. ). The reactions determining energy efficiency of the crenarchaeal (M. sedula) cycle are shown in green, and those for the N. maritimus variant are shown in red. Reactions common to both are shown in black. Note that although the two pathways have similar reactions and intermediates, they are significantly different in energy efficiency () and evolved independently in Crenarchaeota and Thaumarchaeota (see text). The numbers in square brackets represent moles of high-energy anhydride bonds of ATP required to form 1 mol of the corresponding central precursor metabolites (see also ). Enzymes as numbered in circles are 1, 3-hydroxypropionyl-CoA synthetase (ADP-forming); 2, 3-hydroxypropionyl-CoA synthetase (AMP-forming); 3, 3-hydroxypropionyl-CoA dehydratase; 4, 4-hydroxybutyryl-CoA synthetase (ADP-forming); 5, 4-hydroxybutyryl-CoA synthetase (AMP-forming); 6, 4-hydroxybutyryl-CoA dehydratase; 7, crotonyl-CoA hydratase; 8, succinyl-CoA synthetase (ADP-forming); 9, succinic semialdehyde dehydrogenase; 10, pyruvate-phosphate dikinase; and 11, pyruvate-water dikinase.
